Bis(4-hydroxyphenyl)methanol (cpd19483) in ModelSEED biochemistry

formula C13H12O3, charge 0, mass 216.0; SMILES Oc1ccc(C(O)c2ccc(O)cc2)cc1; InChIKey CIDJXBNFIKRPHX-UHFFFAOYSA-N

KEGG C18215

Formed in:
- Bis(4-hydroxyphenyl)methane => Bis(4-hydroxyphenyl)methanol (rxn15967, EC 1.14.-.-)
Consumed in:
- Bis(4-hydroxyphenyl)methanol => 2 H+ + 4,4'-Dihydroxybenzophenone (rxn15968, EC 1.1.-.-)